Antagonism, Androgen receptor leads to Altered, Transcription of genes by the androgen receptor
Key event relationship 2201, AOP-Wiki
Upstream event: Antagonism, Androgen receptor
Downstream event: Altered, Transcription of genes by the androgen receptor

Taxa (evidence): rat (high), human (high), mouse (high), zebrafish (high)
Life stages: All life stages (high)
Sex: Male (high), Female (high)

Part of:
- Androgen receptor antagonism leading to adverse effects in the male foetus (mammals) (AOP 19)

Description:
The AR is a nuclear hormone receptor that functions primarily as a transcription factor. After binding of a ligand (androgens: DHT, testosterone) to the AR, the androgen-AR complex translocate to the nucleus and bind to specific hormone response elements on the DNA duplex to regulate gene transcription. The AR is expressed in various cells and tissues throughout the body in a spatiotemporal manner, with levels and activation changed in response to androgen signaling (Chang et al, 1995; Davey & Grossmann, 2016; Roy et al, 1999).

Weight of evidence:
The fact that AR exert its primary function as a nuclear transcription factor is well-established and a generally accepted fact. Binding of androgens (ligands) to the AR induces receptor activation and transcriptional regulation of target genes (Chang et al, 1995; Davey & Grossmann, 2016; Heemers & Tindall, 2007). After binding to Androgen Response Elements (AREs), the AR can recruit a variety of co-regulators (activators or repressors) that will influence the transcriptional regulation of target genes and thereby achieve spatiotemporally regulated gene expression (Heemers & Tindall, 2007). Consequently, inhibition/competition of ligand binding to the AR leading to reduced activity will have an effect on downstream transcriptional function.

Biological plausibility:
The fact that AR exert its primary function as a nuclear transcription factor is well-established and a generally accepted fact. Binding of androgens (ligands) to the AR induces receptor activation and transcriptional regulation of target genes (Chang et al, 1995; Davey & Grossmann, 2016; Heemers & Tindall, 2007). After binding to Androgen Response Elements (AREs), the AR can recruit a variety of co-regulators (activators or repressors) that will influence the transcriptional regulation of target genes and thereby achieve spatiotemporally regulated gene expression (Heemers & Tindall, 2007). Consequently, inhibition/competition of ligand binding to the AR leading to reduced activity will have an effect on downstream transcriptional function.

Empirical evidence:
The activation of AR by ligand binding is crucial for transcriptional activation of target genes. Thus, antagonism of AR (upstream KE) will have a direct effects on nuclear translocation and subsequent transcriptional activation of target genes (downstream KE). There is ample evidence showing that AR regulate gene expression in a large number of cells and tissues across animal species, as well as altered gene expression following ectopic activation or antagonisms of AR (Grosse et al, 2012; Lamb et al, 2014; Lamont & Tindall, 2010; Matsumoto et al, 2013; Mikkonen et al, 2010; Olsen et al, 2016). Below are examples of evidence for AR antagonism leading to altered gene transactivation (assay) or expression of gene targets in cells and tissues. The list is not exhaustive.
- There are several drugs that bind the AR ligand binding domain in competition to androgens (testosterone and DHT), thereby inhibiting AR nuclear translocation and transcriptional activation, for instance flutamide (Irwin & Prout Jr, 1973), biculamide (Furr, 1988), enzalutamide (Tran et al, 2009) and darolutamide (Moilanen et al, 2015).
- Exploiting well-characterized AR response elements (AREs), several in vitro AR reporter (transactivation) assays have been developed, and reported on extensively in the scientific literature. These study show direct antagonistic effects of a large number of compounds on the AR, with several examples listed under KE 26.
- Using ChIP and DNA/RNA sequencing technologies, a complex network of genes directly regulated by AR has been mapped in for instance prostate cancer cells (Takayam & Inoue, 2013).
- Plumagin, a naphthoquinone, can inhibit DHT-mediated AR-regulated gene expression in prostate cancer cells, shown by RNA-seq analysis (Rondeau et al, 2018).
- Short-term exposure to the AR antagonists flutamide and vinclozolin significantly alters the gonadal transcriptome in mature zebrafish (Martinović-Weigelt et al, 2011)
- In utero exposure to rats to the AR antagonist finasteride alters the transcriptome in male perineal tissues (Schwartz et al, 2019).
- Genome-wide analysis of AR target genes in mesenchymal cells during human prostate development has shown variable expression of AR target genes in androgen insensitivity syndrome patients (Nash et al, 2019).
- Human LNCaP prostate cancer cells stimulated for 24h with the AR agonist R1881 display up- and down-regulation of around 300 genes in both directions (Ngan et al, 2009).

Uncertainties and inconsistencies:
The AR gene contains CAG repeats (encoding for the amino acid glutamine), which vary between individuals and will affect transcriptional function. Broadly speaking, fewer CAG repeats tend to render the AR more sensitive to androgen activation whereas more CAG repeats tend to render the AR less sensitive, albeit the functional relevance at the tissue/organ level remains less clear (Tirabassi et al, 2015; Zitzmann, 2009). It is plausible, however, that it may lead to variable sensitivity to AR antagonism.

Quantitative understanding:
The quantitative relationship between AR antagonism and transcriptional activity can be measured in vitro through several available reporter assay such as AR-EcoScreen (Satoh et al, 2004) and AR-CALUX (van der Burg et al, 2010), different validated reporters assays (Körner et al, 2004) plus several more. Dose-response curve assays are performed, allowing for the calculation of potential to antagonize AR (e.g. EC50 scores, log10 Ki values). There is a large body of studies having reported on AR antagonism by numerous chemicals (Gray et al, 2020; Kleinstreuer et al, 2017; Vinggaard et al, 2008).

References:
Chang AY, Saltzman A, Yeh S, Young W, Keller E, Lee HJ, Wang HJ, Mizokami A (1995) Androgen receptor: an overview. Critical Reviews in Eukaryotic Gene Expression 5: 97-125
Davey RA, Grossmann M (2016) Androgen Receptor Structure, Function and Biology: From Bench to Bedside. Clinical Biochemist Reviews 37: 3-15
Furr BJ (1988) ICI 176,334: a novel non-steroidal, peripherally-selective antiandrogen. Prog Clin Biol Res 260: 13-26
Gray LE, Furr JR, Lambright CS, Evans N, Hartig PC, Cardon MC, Wilson VS, Hotchkiss AK, Conley JM (2020) Quantification of the Uncertainties in Extrapolating From In Vitro Androgen Receptor Antagonism to In Vivo Hershberger Assay Endpoints and Adverse Reproductive Development in Male Rats. Toxicol Sci 176: 297-311
Grosse A, Bartsch S, Baniahmad A (2012) Androgen receptor-mediated gene repression. Mol Cell Endocrinol 352: 46-56
Heemers HV, Tindall DJ (2007) Androgen receptor (AR) coregulators: a diversity of functions converging on and regulating the AR transcriptional complex. Endocr Rev 28: 778-808
Irwin RJ, Prout Jr GR (1973) A new antiprostatic agent for treatment of prostatic carcinoma. Surg Forum 24: 536-537
Kleinstreuer NC, Ceger P, Watt ED, Martin M, Houck K, Browne P, Thomas RS, Casey WM, Dix DJ, Allen D, Sakamuru S, Xia M, Huang R, Judson R (2017) Development and Validation of a Computational Model for Androgen Receptor Activity. Chem Res Toxicol 30: 946-964
Körner W, Vinggaard AM, Térouanne B, Ma R, Wieloch C, Schlumpf M, Sultan C, Soto AM (2004) Interlaboratory comparison of four in vitro assays for assessing androgenic and antiandrogenic activity of environmental chemicals. Environ Health Perspect 112: 695-702
Lamb AD, Massie CE, Neal DE (2014) The transcriptional programme of the androgen receptor (AR) in prostate cancer. BJU Int 113: 358-366
Lamont KR, Tindall DJ (2010) Androgen regulation of gene expression. Adv Cancer Res 107: 137-162
Martinović-Weigelt D, Wang RL, Villeneuve DL, Bencic DC, Lazorchak J, Ankley GT (2011) Gene expression profiling of the androgen receptor antagonists flutamide and vinclozolin in zebrafish (Danio rerio) gonads. Aquat Toxicol 101: 447-458
Matsumoto T, Sakari M, Okada M, Yokoyama A, Takahashi S, Kouzmenko A, Kato S (2013) The androgen receptor in health and disease. Annu Rev Physiol 75: 201-224
Mikkonen L, Pihlajamaa P, Sahu B, Zhang FP, Jänne OA (2010) Androgen receptor and androgen-dependent gene expression in lung. Mol Cell Endocrinol 317: 14-24
Moilanen AM, Riikonen R, Oksala R, Ravanti L, Aho E, Wohlfahrt G, Nykänen PS, Törmäkangas OP, Palvimo JJ, Kallio PJ (2015) Discovery of ODM-201, a new-generation androgen receptor inhibitor targeting resistance mechanisms to androgen signaling-directed prostate cancer therapies. Sci Rep 5: 12007
Nash C, Boufaied N, Badescu D, Wang YC, Paliouras M, Trifiro M, Ragoussis I, Thomson AA (2019) Genome-wide analysis of androgen receptor binding and transcriptomic analysis in mesenchymal subsets during prostate development. Dis Model Mech 12: dmm039297
Ngan S, Stronach EA, Photiou A, Waxman J, Ali S, Buluwela L (2009) Microarray coupled to quantitative RT–PCR analysis of androgen-regulated genes in human LNCaP prostate cancer cells. Oncogene 28: 2051-2063
Olsen JR, Azeem W, Hellem MR, Marvyin K, Hua Y, Qu Y, Li L, Lin B, Ke XS, Øyan AM, Kalland KH (2016) Context dependent regulatory patterns of the androgen receptor and androgen receptor target genes. BMC Cancer 16: 377
Rondeau G, Abedinpour P, Chrastina A, Pelayo J, Borgstrom P, Welsh J (2018) Differential gene expression induced by anti-cancer agent plumbagin is mediated by androgen receptor in prostate cancer cells. Sci Rep 8: 2694
Roy AK, Lavrovsky Y, Song CS, Chen S, Jung MH, Velu NK, Bi BY, Chatterjee B (1999) Regulation of androgen action. Vitam Horm 55: 309-352
Satoh K, Ohyama K, Aoki N, Iida M, Nagai F (2004) Study on anti-androgenic effects of bisphenol a diglycidyl ether (BADGE), bisphenol F diglycidyl ether (BFDGE) and their derivatives using cells stably transfected with human androgen receptor, AR-EcoScreen. Food Chem Toxicol 42: 983-993
Schwartz CL, Vinggaard AM, Christiansen S, Darde TA, Chalmel F, Svingen T (2019) Distinct transcriptional profiles of the female, male and finasteride-induced feminized male anogenital region in rat fetuses. Toxicol Sci 169: 303-311
Takayam K, Inoue S (2013) Transcriptional network of androgen receptor in prostate cancer progression. Int J Urol 20: 756-768
Tirabassi G, Cignarelli A, Perrini S, Delli Muti N, Furlani G, Gallo M, Pallotti F, Paoli D, Giorgino F, Lombardo F, Gandini L, Lenzi A, Balercia G (2015) Influence of CAG Repeat Polymorphism on the Targets of Testosterone Action. Int J Endocrinol 2015: 298107
Tran C, Ouk S, Clegg NJ, Chen Y, Watson PA, Arora V, Wongvipat J, Smith-Jones PM, Yoo D, Kwon A, Wasielewska T, Welsbie D, Chen CD, Higano CS, Beer TM, Hung DT, Scher HI, Jung ME, Sawyers CL (2009) Development of a second-generation antiandrogen for treatment of advanced prostate cancer. Science 324: 787-790
van der Burg B, Winter R, Man HY, Vangenechten C, Berckmans P, Weimer M, Witters H, van der Linden S (2010) Optimization and prevalidation of the in vitro AR CALUX method to test androgenic and antiandrogenic activity of compounds. Reprod Toxicol 30: 18-24
Vinggaard AM, Niemelä J, Wedebye EB, Jensen GE (2008) Screening of 397 chemicals and development of a quantitative structure--activity relationship model for androgen receptor antagonism. Chem Res Toxicol 21: 813-823
Zitzmann M (2009) The role of the CAG repeat androgen receptor polymorphism in andrology. Front Horm Res 37: 52-61